MNXR168679: icosanoyl-CoA 5-desaturase

Reaction: 2 Fe(II)-[cytochrome b5] (MNXM1090125) + eicosanoyl-CoA (MNXM1103962) + O2 (MNXM735438) = 2 Fe(III)-[cytochrome b5] (MNXM1090126) + (5Z)-eicosenoyl-CoA (MNXM22523) + 2 H2O (WATER)
Not balanced or not checked.
Compounds:
- Fe(II)-[cytochrome b5] (MNXM1090125; rheaG:10438)
- eicosanoyl-CoA (MNXM1103962; chebi:57380), C41H70N7O17P3S, charge -4, SMILES CCCCCCCCCCCCCCCCCCCC(=O)SCCNC(=O)CCNC(=O)[C@H](O)C(C)(C)COP(=O)([O-])OP(=O)([O-])OC[C@H]1O[C@@H](N2C=NC3=C2N=CN=C3N)[C@H](O)[C@@H]1OP(=O)([O-])[O-]
- O2 (MNXM735438; chebi:15379), O2, charge 0, SMILES O=O
- Fe(III)-[cytochrome b5] (MNXM1090126; rheaG:10439)
- (5Z)-eicosenoyl-CoA (MNXM22523; chebi:85268), C41H68N7O17P3S, charge -4, SMILES CCCCCCCCCCCCCC/C=C\CCCC(=O)SCCNC(=O)CCNC(=O)[C@H](O)C(C)(C)COP(=O)([O-])OP(=O)([O-])OC[C@H]1O[C@@H](N2C=NC3=C2N=CN=C3N)[C@H](O)[C@@H]1OP(=O)([O-])[O-]
- H2O (WATER; mnx:WATER), H2O, charge 0, SMILES [H]O[H]
EC numbers: 1.14.19.10 (icosanoyl-CoA 5-desaturase)

The same reaction in each source database:
- Rhea 45464: eicosanoyl-CoA + 2 Fe(II)-[cytochrome b5] + O2 + 2 H(+) = (5Z)-eicosenoyl-CoA + 2 Fe(III)-[cytochrome b5] + 2 H2O
